Organism: Eremothecium gossypii (strain ATCC 10895 / CBS 109.51 / FGSC 9923 / NRRL Y-1056) (Yeast) (Ashbya gossypii)

Sub-pathway: L-leucine from 3-methyl-2-oxobutanoate
Step 2 of 4: 3-isopropylmalate dehydratase, gene LEU1 (AGR169W), UniProt Q74ZM9, EC 4.2.1.33
  (2R,3S)-3-isopropylmalate = (2S)-2-isopropylmalate [RHEA:32287]
  Cofactors: [4Fe-4S] cluster
Step 3 of 4: 3-isopropylmalate dehydrogenase, gene LEU2 (AAL012C), UniProt O60027, EC 1.1.1.85
  (2R,3S)-3-isopropylmalate + NAD(+) = 4-methyl-2-oxopentanoate + CO2 + NADH [RHEA:32271]
  Cofactors: Mg(2+), Mn(2+)
  Location: Cytoplasm
  Function: Catalyzes the oxidation of 3-carboxy-2-hydroxy-4-methylpentanoate (3-isopropylmalate) to 3-carboxy-4-methyl-2-oxopentanoate. The product decarboxylates to 4-methyl-2 oxopentanoate.

Pathway: L-leucine biosynthesis (amino-acid biosynthesis) in Eremothecium gossypii (strain ATCC 10895 / CBS 109.51 / FGSC 9923 / NRRL Y-1056) (Yeast) (Ashbya gossypii).
